Type: protein
Organism: Homo sapiens

Curated causal relations that act on it:
- A4/b1 integrin (complex: ITGB1, ITGA4) increases the expression of [this protein] (indirect).
  Evidence (PMID 25786978; Mus musculus): First, EPCs incorporated into the neovascular region recognize the TGFBIp secreted by cells in the environment via binding to integrins a4 and a5. Second, binding of TGFBIp to integrins in EPCs induces phosphorylation of intracellular signaling molecules in a pathway necessary for TGFBIp-mediated angiogenic activity of EPCs. In addition, binding of TGFBIp to integrins activates the NF-kappaB signaling pathway that induces expression of DLL1 and [this protein] in EPCs.
- A5/b1 integrin (complex: ITGB1, ITGA5) increases the expression of [this protein] (indirect).
  Evidence (PMID 25786978; Mus musculus): First, EPCs incorporated into the neovascular region recognize the TGFBIp secreted by cells in the environment via binding to integrins a4 and a5. Second, binding of TGFBIp to integrins in EPCs induces phosphorylation of intracellular signaling molecules in a pathway necessary for TGFBIp-mediated angiogenic activity of EPCs. In addition, binding of TGFBIp to integrins activates the NF-kappaB signaling pathway that induces expression of DLL1 and [this protein] in EPCs.
- JAG2 (Protein jagged-2) up-regulates [this protein] (indirect).
  Evidence (PMID 9315665; Mus musculus, C2C12 cell, myoblast): Immunohistochemistry revealed coexpression of jagged2 and notch1 within thymus and other fetal murine tissues, consistent with interaction of the two proteins in vivo. Coculture of fibroblasts expressing human jagged2 with murine c2c12 myoblasts inhibited myogenic differentiation, accompanied by increased notch1 and the appearance of a novel 115-kda notch1 fragment. Exposure of c2c12 cells to jagged2 led to increased amounts of notch mrna as well as mrnas for a second notch receptor, notch3, and a second notch ligand, jagged1. Constitutively active forms of notchl in c2c12 cells also induced increased levels of the same set of mrnas, suggesting positive feedback control of these genes initiated by binding of jagged2 to notch1.
- AKT1 (RAC-alpha serine/threonine-protein kinase) increases the expression of [this protein] by transcriptional regulation (indirect).
  Evidence (PMID 38402584; Homo sapiens): Jagged1 is upregulated by Akt upon activation by R-Ras. All three Akt isoforms influence Jagged1 expression in ECs, but Akt3 is the most prominent Akt isoform in this role, despite its low expression level compared with Akt1. Jagged1 then activates Notch to upregulate Hey1, Hes1, p21, p53, and Unc5b in adjacent cells.
- AKT2 (RAC-beta serine/threonine-protein kinase) increases the expression of [this protein] by transcriptional regulation (indirect).
  Evidence (PMID 38402584; Homo sapiens): Jagged1 is upregulated by Akt upon activation by R-Ras. All three Akt isoforms influence Jagged1 expression in ECs, but Akt3 is the most prominent Akt isoform in this role, despite its low expression level compared with Akt1. Jagged1 then activates Notch to upregulate Hey1, Hes1, p21, p53, and Unc5b in adjacent cells.
- AKT3 (RAC-gamma serine/threonine-protein kinase) increases the expression of [this protein] by transcriptional regulation (indirect).
  Evidence (PMID 38402584; Homo sapiens): Jagged1 is upregulated by Akt upon activation by R-Ras. All three Akt isoforms influence Jagged1 expression in ECs, but Akt3 is the most prominent Akt isoform in this role, despite its low expression level compared with Akt1. Jagged1 then activates Notch to upregulate Hey1, Hes1, p21, p53, and Unc5b in adjacent cells.
- KDM4C (Lysine-specific demethylase 4C) increases the expression of [this protein] by transcriptional regulation (indirect).
  Evidence (PMID 23698634; Homo sapiens): The expression of KDM4C gene was increased in spheres from colorectal cancer (CRC) cells and the knockdown (KD) of KDM4C eliminated colonosphere formation. KDM4C KD decreased the expression of [this protein] gene, and the downregulation of [this protein] gene recapitulated the impaired colonosphere formation.
- NOTCH (protein family: NOTCH1, NOTCH2, NOTCH4, NOTCH3) increases the expression of [this protein] by transcriptional regulation (indirect).
  Evidence (PMID 20953350; Homo sapiens): Contact with skip is required for biological activity of notchic. A mutation in the fourth ankyrin repeat that abolished notch signal transduction did not affect interaction with cbf1 but abolished interaction with skip.
- SNAI2 (Zinc finger protein SNAI2) increases the expression of [this protein] by transcriptional regulation (indirect).
  Evidence (PMID 20509143; Homo sapiens, breast cancer cell): SLUG up-regulation engenders breast cancer cells with stem cell-like properties including enhanced expression of CD44 and Jagged-1 in conjunction with estrogen receptor alpha down-regulation, growth as mammospheres, and extracellular matrix invasiveness.
- MIB1 (E3 ubiquitin-protein ligase MIB1) up-regulates the activity of [this protein] by ubiquitination.
  Evidence (PMID 18043734; Homo sapiens, skin): Mib1 is essential for the generation of functional notch ligands and regulates the classical notch ligands dll1, dll4, [this protein], and jag2 in vertebrates mib1 is an essential e3 ubiquitin ligase for [this protein] in the developing cerebellum.
  Evidence (PMID 12530964; Homo sapiens, neuron): Mib1 is essential for the generation of functional notch ligands and regulates the classical notch ligands dll1, dll4, [this protein], and jag2 in vertebrates mib1 is an essential e3 ubiquitin ligase for [this protein] in the developing cerebellum.
- LFNG (Beta-1,3-N-acetylglucosaminyltransferase lunatic fringe) down-regulates [this protein] by binding.
  Evidence (PMID 15574878; Homo sapiens, HEK-293 cell): Although jagged1-induced signaling was suppressed by lfng and mfng
- NEURL1 (E3 ubiquitin-protein ligase NEURL1) destabilizes [this protein] by ubiquitination.
  Evidence (PMID 26276215; Homo sapiens): We find that NEDD4 targets an RNA-binding protein, NANOS2, in spermatogonia to destabilize it, leading to cell differentiation. Jagged1 is also regulated by the E3 ligase Neuralized-like1 (Neurl1), which induces the monoubiquitination of membrane tethered Jagged1 in the C-terminal region.

Regulated entity: JAG1
Identifier: P78504
Protein name: Protein jagged-1